EC 1.3.1.9: enoyl-[acyl-carrier-protein] reductase (NADH) (BRENDA) (part 10 of 14)
Ki in Staphylococcus aureus: 0.000048 mM for (2E)-N-methyl-N-[(3-methyl-1-benzofuran-2-yl)methyl]-3-(2,3,4,5-tetrahydro-1H-pyrido[2,3-e][1,4]diazepin-7-yl)prop-2-enamide [Ramnauth 2009]; 0.000057 mM for (2E)-N-methyl-N-[(3-methyl-1-benzothiophen-2-yl)methyl]-3-(2,3,4,5-tetrahydro-1H-pyrido[2,3-e][1,4]diazepin-7-yl)prop-2-enamide [Ramnauth 2009]; 0.00006 mM for (2E)-N-methyl-N-[(3-methyl-1-benzofuran-2-yl)methyl]-3-(3-oxo-2,3,4,5-tetrahydro-1H-pyrido[2,3-e][1,4]diazepin-7-yl)prop-2-enamide [Ramnauth 2009]; 0.000061 mM for (2E)-N-methyl-N-[(3-methyl-1-benzofuran-2-yl)methyl]-3-(4-oxo-1,2,3,4,5,6-hexahydropyrido[2,3-b][1,5]diazocin-8-yl)prop-2-enamide [Ramnauth 2009]; 0.000067 mM for (2E)-N-methyl-N-[(3-methyl-1-benzofuran-2-yl)methyl]-3-(2,3,4,5-tetrahydro-1H-pyrido[2,3-b][1,4]diazepin-8-yl)prop-2-enamide [Ramnauth 2009]; 0.0001 mM for indole [Ramnauth 2009]; 0.00013 mM for (2E)-N-methyl-N-[(1-methyl-1H-indol-2-yl)methyl]-3-(2-oxo-2,3,4,5-tetrahydro-1H-pyrido[2,3-e][1,4]diazepin-7-yl)prop-2-enamide [Ramnauth 2009]; 0.00013 mM for (2E)-N-methyl-N-[(1-methyl-1H-indol-2-yl)methyl]-3-(4-oxo-2,3,4,5-tetrahydro-1H-pyrido[2,3-b][1,4]diazepin-8-yl)prop-2-enamide [Ramnauth 2009]; 0.00017 mM for (2E)-3-(1,2,3,4,5,6-hexahydropyrido[2,3-b][1,5]diazocin-8-yl)-N-methyl-N-[(3-methyl-1-benzofuran-2-yl)methyl]prop-2-enamide [Ramnauth 2009]; 0.0002 mM for (2E)-N-methyl-N-[(3-methyl-1H-indol-2-yl)methyl]-3-(4-oxo-2,3,4,5-tetrahydro-1H-pyrido[2,3-b][1,4]diazepin-8-yl)prop-2-enamide [Ramnauth 2009]; 0.00051 mM for (2E)-N-methyl-N-[(1-methyl-1H-indol-2-yl)methyl]-3-(4-methyl-2-oxo-2,3,4,5-tetrahydro-1H-pyrido[2,3-e][1,4]diazepin-7-yl)prop-2-enamide [Ramnauth 2009]
IC50 in Staphylococcus aureus: 0.00034 mM for 1-(3-chlorobenzyl)-3-(2,6-dichlorobenzyl)-2-methylpyridin-4(1H)-one (in 0.1 M sodium N-(2-acetamido)-iminodiacetic acid (pH 6.5)) [Takahata 2007]; 0.00035 mM for 3-(2,6-dichlorobenzyl)-2-methyl-1-(thiophen-2-ylmethyl)pyridin-4(1H)-one (in 0.1 M sodium N-(2-acetamido)-iminodiacetic acid (pH 6.5)) [Takahata 2007]; 0.0038 mM for triclosan (in 0.1 M sodium N-(2-acetamido)-iminodiacetic acid (pH 6.5)) [Takahata 2007]; 0.00008 mM for 5-(2,4-dimethylphenoxy)-1-methyl-2-(phenoxymethyl)pyridin-4(1H)-one (at pH 6.5 and 30°C) [Kim 2015]; 0.00011 mM for 5-(4-chloro-2-methylphenoxy)-1-methyl-2-(phenoxymethyl)pyridin-4(1H)-one (at pH 6.5 and 30°C) [Kim 2015]; 0.00012 mM for 5-(2,4-dichlorophenoxy)-1-methyl-2-(phenoxymethyl)pyridin-4(1H)-one (at pH 6.5 and 30°C) [Kim 2015]; 0.00022 mM for 5-(2,3-dichlorophenoxy)-1-methyl-2-(phenoxymethyl)pyridin-4(1H)-one (at pH 6.5 and 30°C) [Kim 2015]; 0.00038 mM for 5-(2,4-dimethylphenoxy)-2-(phenoxymethyl)-4H-pyran-4-one (at pH 6.5 and 30°C) [Kim 2015]; 0.0004 mM for 5-(4-chloro-2-methylphenoxy)-2-(phenoxymethyl)pyridin-4(1H)-one (at pH 6.5 and 30°C) [Kim 2015]; 0.00044 mM for triclosan (at pH 6.5 and 30°C) [Kim 2015]; 0.00045 mM for 5-(4-chloro-2-methylphenoxy)-2-(phenoxymethyl)-4H-pyran-4-one (at pH 6.5 and 30°C) [Kim 2015]; 0.00047 mM for 5-(4-chloro-2-methylphenoxy)-1-cyclopropyl-2-(phenoxymethyl)pyridin-4(1H)-one (at pH 6.5 and 30°C) [Kim 2015]; 0.00048 mM for 1-cyclopropyl-5-(2,4-dichlorophenoxy)-2-(phenoxymethyl)pyridin-4(1H)-one (at pH 6.5 and 30°C) [Kim 2015]; 0.00063 mM for 1-butyl-5-(4-chloro-2-methylphenoxy)-2-(phenoxymethyl)pyridin-4(1H)-one (at pH 6.5 and 30°C) [Kim 2015]; 0.00065 mM for 5-(4-chloro-2-methylphenoxy)-2-(phenoxymethyl)-1-phenylpyridin-4(1H)-one (at pH 6.5 and 30°C) [Kim 2015]; 0.00066 mM for 5-(2-chloro-3-nitrophenoxy)-1-methyl-2-(phenoxymethyl)pyridin-4(1H)-one (at pH 6.5 and 30°C) [Kim 2015]; 0.00068 mM for 5-(2,4-dichlorophenoxy)-2-(phenoxymethyl)-4H-pyran-4-one (at pH 6.5 and 30°C) [Kim 2015]; 0.00072 mM for 5-(2,6-dichlorophenoxy)-1-methyl-2-(phenoxymethyl)pyridin-4(1H)-one (at pH 6.5 and 30°C) [Kim 2015]; 0.00084 mM for 5-(2,3-dichlorophenoxy)-2-(phenoxymethyl)pyridin-4(1H)-one (at pH 6.5 and 30°C) [Kim 2015]; 0.001 mM for 1-butyl-5-(2,4-dimethylphenoxy)-2-(phenoxymethyl)pyridin-4(1H)-one (at pH 6.5 and 30°C) [Kim 2015]; 0.00114 mM for 5-(2,4-dimethylphenoxy)-2-(phenoxymethyl)pyridin-4(1H)-one (at pH 6.5 and 30°C) [Kim 2015]; 0.00125 mM for 5-(2,3-dichlorophenoxy)-2-(phenoxymethyl)-4H-pyran-4-one (at pH 6.5 and 30°C) [Kim 2015]
IC50 in Staphylococcus aureus: 0.00125 mM for 1-butyl-5-(2,4-dichlorophenoxy)-2-(phenoxymethyl)pyridin-4(1H)-one (at pH 6.5 and 30°C) [Kim 2015]; 0.00142 mM for 5-(2,6-dichlorophenoxy)-2-(phenoxymethyl)-4H-pyran-4-one (at pH 6.5 and 30°C) [Kim 2015]; 0.00142 mM for 5-(2,4-dichlorophenoxy)-2-(phenoxymethyl)-1-phenylpyridin-4(1H)-one (at pH 6.5 and 30°C) [Kim 2015]; 0.0015 mM for 1-cyclopropyl-5-(2,3-dichlorophenoxy)-2-(phenoxymethyl)pyridin-4(1H)-one (at pH 6.5 and 30°C) [Kim 2015]; 0.00182 mM for 5-(2,4-dichlorophenoxy)-2-(phenoxymethyl)pyridin-4(1H)-one (at pH 6.5 and 30°C) [Kim 2015]; 0.00189 mM for 5-(2,4-dichlorophenoxy)-2-[(E)-2-(furan-3-yl)ethenyl]-4H-pyran-4-one (at pH 6.5 and 30°C) [Kim 2015]; 0.00204 mM for 5-(2,4-dichlorophenoxy)-2-[(E)-2-(pyridin-3-yl)ethenyl]-4H-pyran-4-one (at pH 6.5 and 30°C) [Kim 2015]; 0.00229 mM for 5-(2,4-dimethylphenoxy)-2-[(E)-2-(furan-3-yl)ethenyl]-4H-pyran-4-one (at pH 6.5 and 30°C) [Kim 2015]; 0.00245 mM for 5-(4-chloro-2-methylphenoxy)-2-[(E)-2-(furan-3-yl)ethenyl]-4H-pyran-4-one (at pH 6.5 and 30°C) [Kim 2015]; 0.00269 mM for 5-(2,4-dimethylphenoxy)-2-(phenoxymethyl)-1-phenylpyridin-4(1H)-one (at pH 6.5 and 30°C) [Kim 2015]; 0.00294 mM for 5-(4-chloro-2-methylphenoxy)-2-[(E)-2-(pyridin-3-yl)ethenyl]-4H-pyran-4-one (at pH 6.5 and 30°C) [Kim 2015]; 0.00312 mM for 5-(4-chloro-2-methylphenoxy)-2-[(E)-2-(thiophen-3-yl)ethenyl]-4H-pyran-4-one (at pH 6.5 and 30°C) [Kim 2015]; 0.00317 mM for 1-cyclopropyl-5-(2,4-dimethylphenoxy)-2-(phenoxymethyl)pyridin-4(1H)-one (at pH 6.5 and 30°C) [Kim 2015]; 0.00344 mM for 5-(2,3-dichlorophenoxy)-2-[(E)-2-(pyridin-3-yl)ethenyl]-4H-pyran-4-one (at pH 6.5 and 30°C) [Kim 2015]; 0.00348 mM for 5-(2,4-dimethylphenoxy)-2-[(E)-2-(pyridin-3-yl)ethenyl]-4H-pyran-4-one (at pH 6.5 and 30°C) [Kim 2015]; 0.00352 mM for 5-(2-methyl-3-nitrophenoxy)-2-(phenoxymethyl)-4H-pyran-4-one (at pH 6.5 and 30°C) [Kim 2015]; 0.00374 mM for 5-(2,6-dichlorophenoxy)-2-[(E)-2-(pyridin-3-yl)ethenyl]-4H-pyran-4-one (at pH 6.5 and 30°C) [Kim 2015]; 0.00389 mM for 5-(4-chloro-2-methylphenoxy)-2-[(E)-2-(furan-2-yl)ethenyl]-4H-pyran-4-one (at pH 6.5 and 30°C) [Kim 2015]; 0.00412 mM for 5-(2,6-dichlorophenoxy)-2-[(E)-2-(furan-3-yl)ethenyl]-4H-pyran-4-one (at pH 6.5 and 30°C) [Kim 2015]; 0.00453 mM for 5-(2,4-dichlorophenoxy)-2-[(E)-2-phenylethenyl]-4H-pyran-4-one (at pH 6.5 and 30°C) [Kim 2015]; 0.00457 mM for 5-(4-chloro-2-methylphenoxy)-2-[(E)-2-(thiophen-2-yl)ethenyl]-4H-pyran-4-one (at pH 6.5 and 30°C) [Kim 2015]; 0.00479 mM for 5-(2,6-dichlorophenoxy)-2-[(E)-2-phenylethenyl]-4H-pyran-4-one (at pH 6.5 and 30°C) [Kim 2015]
IC50 in Staphylococcus aureus: 0.00488 mM for 5-(4-chloro-2-methylphenoxy)-2-[(E)-2-phenylethenyl]-4H-pyran-4-one (at pH 6.5 and 30°C) [Kim 2015]; 0.00498 mM for 5-(2,6-dichlorophenoxy)-2-(phenoxymethyl)pyridin-4(1H)-one (at pH 6.5 and 30°C) [Kim 2015]; 0.0052 mM for 5-(4-chlorophenoxy)-2-(methoxymethyl)-4H-pyran-4-one (at pH 6.5 and 30°C) [Kim 2015]; 0.00533 mM for 5-(2,4-dimethylphenoxy)-2-[(E)-2-phenylethenyl]-4H-pyran-4-one (at pH 6.5 and 30°C) [Kim 2015]; 0.00568 mM for 5-(2,3-dichlorophenoxy)-2-[(E)-2-(furan-3-yl)ethenyl]-4H-pyran-4-one (at pH 6.5 and 30°C) [Kim 2015]; 0.00578 mM for 5-(4-chloro-2-methylphenoxy)-2-[(1E)-3-methylbut-1-en-1-yl]-4H-pyran-4-one (at pH 6.5 and 30°C) [Kim 2015]; 0.00582 mM for 5-(4-chloro-2-methylphenoxy)-2-[(E)-2-(1H-pyrrol-2-yl)ethenyl]-4H-pyran-4-one (at pH 6.5 and 30°C) [Kim 2015]; 0.00643 mM for 1-cyclopropyl-5-(2,6-dichlorophenoxy)-2-(phenoxymethyl)pyridin-4(1H)-one (at pH 6.5 and 30°C) [Kim 2015]; 0.00644 mM for 5-(4-chloro-2-methylphenoxy)-2-[(1E)-pent-1-en-1-yl]-4H-pyran-4-one (at pH 6.5 and 30°C) [Kim 2015]; 0.00673 mM for 5-(2,3-dichlorophenoxy)-2-[(E)-2-phenylethenyl]-4H-pyran-4-one (at pH 6.5 and 30°C) [Kim 2015]; 0.01173 mM for 5-(2-chloro-3-nitrophenoxy)-2-(phenoxymethyl)pyridin-4(1H)-one (at pH 6.5 and 30°C) [Kim 2015]; 0.01764 mM for 5-(2-chloro-3-nitrophenoxy)-1-cyclopropyl-2-(phenoxymethyl)pyridin-4(1H)-one (at pH 6.5 and 30°C) [Kim 2015]
Variants in Staphylococcus aureus: A95V aureus (triclosan-resistant mutant) [Takahata 2007]; F204L (CG400549-resistant mutant) [Park 2007]
Temperature optimum in Staphylococcus aureus: 35 °C (antibacterial activity assay) [Kitagawa 2007]
Cloning in Staphylococcus aureus: expressed in Escherichia coli Top10 cells [Takahata 2007]
Purification in Staphylococcus aureus: Ni-NTA agarose column chromatography [Takahata 2007]
Application in Staphylococcus aureus: medicine (antibacterial target) [Kitagawa 2007, Moir 2005]; medicine (targeting bacterial fatty acid biosynthesis is a viable approach to new antimicrobial agents) [Sampson 2009]; medicine (FabI is a target for antibacterial therapy) [Ramnauth 2009]
Names used in Staphylococcus aureus: enoyl-ACP reductase [Kitagawa 2007, Park 2007, Sampson 2009, Kim 2015]; enoyl-[acyl-carrier-protein] reductase [Kitagawa 2007, Moir 2005]; FabI [Kitagawa 2007, Moir 2005, Takahata 2007, Park 2007, Sampson 2009, Ramnauth 2009, Kim 2015]; enoyl-reductase [Moir 2005]; FabI-related enoyl-ACP reductase [Moir 2005]; enoyl-acyl carrier protein reductase [Takahata 2007, Kim 2015]; enoyl ACP reductase [Ramnauth 2009]

Protein in Bacillus anthracis: studied in [Tipparaju 2008a]; A0A348A0U3 [Tipparaju 2008b]
Natural substrates and products in Bacillus anthracis: the final step of chain elongation in the bacterial fatty acid biosynthesis is the reduction of enoyl-ACP to an acyl-ACP, catalyzed by enoyl-ACP reductase [Tipparaju 2008a]
Substrates and products in Bacillus anthracis: acyl-[acyl-carrier protein] + NAD+ -> trans-2,3-dehydroacyl-[acyl-carrier protein] + NADH + H+ [Tipparaju 2008a]; crotonyl-CoA + NAD+ -> butyryl-CoA + NADH + H+ (activity assay) [Tipparaju 2008b]
Cofactors in Bacillus anthracis: NAD+ [Tipparaju 2008a]; NADH [Tipparaju 2008b]
Inhibitors (-) in Bacillus anthracis: 1-(2-chlorobenzyl)-4-(naphthalen-1-ylmethoxy)pyridin-2(1H)-one [Tipparaju 2008a]; 1-(2-chlorobenzyl)-4-(naphthalen-2-ylmethoxy)pyridin-2(1H)-one [Tipparaju 2008a]; 1-(2-chlorobenzyl)-4-[3-(1H-imidazol-1-yl)propoxy]pyridin-2(1H)-one [Tipparaju 2008a]; 1-(2-chlorobenzyl)-4-[3-(1H-indol-1-yl)propoxy]pyridin-2(1H)-one [Tipparaju 2008a]; 1-(4-amino-2-chlorobenzyl)-4-(benzyloxy)pyridin-2(1H)-one [Tipparaju 2008a]; 1-benzyl-4-(benzyloxy)pyridin-2(1H)-one [Tipparaju 2008a]; 1-benzyl-4-hydroxypyridin-2(1H)-one (less than 30% inhibition at 0.1 mM) [Tipparaju 2008a]; 1-benzyl-4-[3-(9H-carbazol-9-yl)propoxy]pyridin-2(1H)-one (less than 30% inhibition at 0.1 mM) [Tipparaju 2008a]; 3-(2,4-dichlorophenoxy)-6-methoxypyridin-2(1H)-one [Tipparaju 2008a]; 3-(2-chlorophenoxy)-6-methoxypyridin-2(1H)-one [Tipparaju 2008a]; 3-benzyl-6-(benzyloxy)pyridin-2(1H)-one [Tipparaju 2008a]; 4-(benzyloxy)-1-(2-chloro-4-nitrobenzyl)pyridin-2(1H)-one [Tipparaju 2008a]; 4-(benzyloxy)-1-(2-chlorobenzyl)pyridin-2(1H)-one [Tipparaju 2008a]; 4-([[1-(2-chlorobenzyl)-2-oxo-1,2-dihydropyridin-4-yl]oxy]methyl)benzonitrile [Tipparaju 2008a]; 4-hydroxy-1-(4-hydroxybenzyl)pyridin-2(1H)-one (less than 30% inhibition at 0.1 mM) [Tipparaju 2008a]; 4-hydroxy-1-(4-methoxybenzyl)pyridin-2(1H)-one (less than 30% inhibition at 0.1 mM) [Tipparaju 2008a]; 4-[3-(1H-benzotriazol-1-yl)propoxy]-1-(2-chlorobenzyl)pyridin-2(1H)-one [Tipparaju 2008a]; 4-[3-(9H-carbazol-9-yl)propoxy]-1-(2-chlorobenzyl)pyridin-2(1H)-one [Tipparaju 2008a]; 4-[3-(9H-carbazol-9-yl)propoxy]-1-(4-methoxybenzyl)pyridin-2(1H)-one [Tipparaju 2008a]; 4-[[4-(benzyloxy)-2-oxopyridin-1(2H)-yl]methyl]-3-chlorobenzamide [Tipparaju 2008a]; 4-[[4-(benzyloxy)-2-oxopyridin-1(2H)-yl]methyl]-3-chlorobenzoic acid [Tipparaju 2008a]; 4-[[4-(benzyloxy)-2-oxopyridin-1(2H)-yl]methyl]-3-chlorobenzonitrile [Tipparaju 2008a]; 5-(2-chlorophenoxy)-2-methoxypyridine 1-oxide (less than 30% inhibition at 0.1 mM) [Tipparaju 2008a]; 5-chloro-2-(2,4-dichlorophenoxy)pyridine 1-oxide [Tipparaju 2008a]; 6-(benzyloxy)-3-phenoxypyridin-2(1H)-one [Tipparaju 2008a]; ethyl 5-[[4-(benzyloxy)-2-oxopyridin-1(2H)-yl]methyl]isoxazole-3-carboxylate (less than 30% inhibition at 0.1 mM) [Tipparaju 2008a]; isoniazid [Tipparaju 2008a, Tipparaju 2008b]; N-(4-[[4-(benzyloxy)-2-oxopyridin-1(2H)-yl]methyl]-3-chlorophenyl)acetamide [Tipparaju 2008a]; triclosan (potent inhibitor) [Tipparaju 2008a]; [4-(benzyloxy)-2-oxopyridin-1(2H)-yl]acetonitrile (less than 30% inhibition at 0.1 mM) [Tipparaju 2008a]
Inhibitors (-) in Bacillus anthracis: 1-[4-(2-hydroxy-4-propylphenoxy)phenyl]ethanone [Tipparaju 2008b]; 2-(2,4-dinitrophenoxy)-5-propylphenol [Tipparaju 2008b]; 2-(2-chloro-4-nitrophenoxy)-5-propylphenol [Tipparaju 2008b]; 2-(3-dimethylaminophenoxy)-5-propylphenol [Tipparaju 2008b]; 2-(3-hydroxymethyl-phenoxy)-5-propylphenol [Tipparaju 2008b]; 2-(3-nitrophenoxy)-5-propylphenol [Tipparaju 2008b]; 2-(4-aminophenoxy)-5-chlorophenol [Tipparaju 2008b]; 2-(4-aminophenoxy)-5-propylphenol [Tipparaju 2008b]; 2-(4-methanesulfinylphenoxy)-5-propylphenol [Tipparaju 2008b]; 2-(4-methanesulfonylphenoxy)-5-propylphenol [Tipparaju 2008b]; 2-(4-methylsulfanylphenoxy)-5-propylphenol [Tipparaju 2008b]; 2-(4-nitrophenoxy)-5-propylphenol [Tipparaju 2008b]; 2-(biphenyl-3-yloxy)-5-propylphenol [Tipparaju 2008b]; 2-(biphenyl-4-yloxy)-5-chlorophenol [Tipparaju 2008b]; 2-phenoxy-5-propylphenol [Tipparaju 2008b]; 2-[3-(2-hydroxy-4-chlorophenoxy)phenoxy]-5-chlorophenol [Tipparaju 2008b]; 2-[3-(2-hydroxy-4-propylphenoxy)phenoxy]-5-propylphenol [Tipparaju 2008b]; 2-[3-(2-hydroxy-ethyl)phenoxy]-5-propylphenol [Tipparaju 2008b]; 2-[4-(1-hydroxyethyl)phenoxy]-5-propylphenol [Tipparaju 2008b]; 2-[4-(2-hydroxy-4-chlorophenoxy)phenoxy]-5-chlorophenol [Tipparaju 2008b]; 2-[4-(2-hydroxy-4-propylphenoxy)phenoxy]-5-propylphenol [Tipparaju 2008b]; 3-(2-hydroxy-4-propylphenoxy)benzoic acid [Tipparaju 2008b]; 3-(2-hydroxy-4-propylphenoxy)benzoic acid methylester [Tipparaju 2008b]; 3-(3-hydroxy-4-phenoxyphenyl)propane-1,2-diol [Tipparaju 2008b]; 3-chloro-4-(2-hydroxy-4-propylphenoxy)benzamide [Tipparaju 2008b]; 3-chloro-4-(2-hydroxy-4-propylphenoxy)benzonitrile [Tipparaju 2008b]; 3-[3-(2-hydroxy-4-propylphenoxy)phenyl]acrylic acid methylester [Tipparaju 2008b]; 3-[3-(2-hydroxy-4-propylphenoxy)phenyl]propionic acid [Tipparaju 2008b]; 3-[3-(2-hydroxy-4-propylphenoxy)phenyl]propionic acid methylester [Tipparaju 2008b]; 3-[5-chloro-2-(2,4-dichlorophenoxy)phenoxy]pyridine [Tipparaju 2008b]; 4-(4-chloro-2-hydroxyphenoxy)-1-(4-methylphenylsulphonamido)benzene [Tipparaju 2008b]; 4-phenoxybenzene-1,3-diol [Tipparaju 2008b]; 5-(benzylaminomethyl)-2-phenoxyphenol [Tipparaju 2008b]; 5-chloro-2-(2-chloro-4-nitrophenoxy)phenol [Tipparaju 2008b]; 5-chloro-2-(2-nitrophenoxy)phenol [Tipparaju 2008b]; 5-chloro-2-(4-hydroxyphenoxy)phenol [Tipparaju 2008b]; 5-chloro-2-(4-nitrophenoxy)phenol [Tipparaju 2008b]; 5-chloro-2-phenoxyaniline [Tipparaju 2008b]; 5-chloro-2-phenoxyphenol [Tipparaju 2008b]; 5-chloro-2-phenoxyphenylmethanol [Tipparaju 2008b]
Inhibitors (-) in Bacillus anthracis: 5-hydroxymethyl-2-phenoxyphenol [Tipparaju 2008b]; 5-nitro-2-phenoxyphenol [Tipparaju 2008b]; 5-propyl-2-(3-trifluoromethylphenoxy)phenol [Tipparaju 2008b]; N-[4-(4-chloro-2-hydroxyphenoxy)phenyl]acetamide [Tipparaju 2008b]; triclosan [Tipparaju 2008b]
IC50 in Bacillus anthracis: 0.0005 mM for triclosan [Tipparaju 2008a]; 0.0007 mM for 6-(benzyloxy)-3-phenoxypyridin-2(1H)-one [Tipparaju 2008a]; 0.0007 mM for 3-benzyl-6-(benzyloxy)pyridin-2(1H)-one [Tipparaju 2008a]; 0.0008 mM for 1-(4-amino-2-chlorobenzyl)-4-(benzyloxy)pyridin-2(1H)-one [Tipparaju 2008a]; 0.0008 mM for 1-(2-chlorobenzyl)-4-[3-(1H-indol-1-yl)propoxy]pyridin-2(1H)-one [Tipparaju 2008a]; 0.0011 mM for 1-(2-chlorobenzyl)-4-(naphthalen-2-ylmethoxy)pyridin-2(1H)-one [Tipparaju 2008a]; 0.0015 mM for 4-(benzyloxy)-1-(2-chlorobenzyl)pyridin-2(1H)-one [Tipparaju 2008a]; 0.0015 mM for 1-(2-chlorobenzyl)-4-(naphthalen-1-ylmethoxy)pyridin-2(1H)-one [Tipparaju 2008a]; 0.0016 mM for 4-[3-(1H-benzotriazol-1-yl)propoxy]-1-(2-chlorobenzyl)pyridin-2(1H)-one [Tipparaju 2008a]; 0.0018 mM for N-(4-[[4-(benzyloxy)-2-oxopyridin-1(2H)-yl]methyl]-3-chlorophenyl)acetamide [Tipparaju 2008a]; 0.0027 mM for 4-([[1-(2-chlorobenzyl)-2-oxo-1,2-dihydropyridin-4-yl]oxy]methyl)benzonitrile [Tipparaju 2008a]; 0.003 mM for 4-[3-(9H-carbazol-9-yl)propoxy]-1-(4-methoxybenzyl)pyridin-2(1H)-one (the inhibitor precipitates at concentrations above 0.003 mM) [Tipparaju 2008a]; 0.003 mM for 4-[3-(9H-carbazol-9-yl)propoxy]-1-(4-methoxybenzyl)pyridin-2(1H)-one (larger than 0.003, inhibitor precipitates at concentrations larger 0.003 mM) [Tipparaju 2008a]; 0.0036 mM for 4-[[4-(benzyloxy)-2-oxopyridin-1(2H)-yl]methyl]-3-chlorobenzamide [Tipparaju 2008a]; 0.0037 mM for 4-(benzyloxy)-1-(2-chloro-4-nitrobenzyl)pyridin-2(1H)-one [Tipparaju 2008a]; 0.006 mM for 4-[3-(9H-carbazol-9-yl)propoxy]-1-(2-chlorobenzyl)pyridin-2(1H)-one (the inhibitor precipitates at concentrations above 0.006 mM) [Tipparaju 2008a]; 0.006 mM for 4-[3-(9H-carbazol-9-yl)propoxy]-1-(2-chlorobenzyl)pyridin-2(1H)-one (larger than 0.006, inhibitor precipitates at concentrations larger 0.006 mM) [Tipparaju 2008a]; 0.0068 mM for 1-benzyl-4-(benzyloxy)pyridin-2(1H)-one [Tipparaju 2008a]; 0.007 mM for 4-[[4-(benzyloxy)-2-oxopyridin-1(2H)-yl]methyl]-3-chlorobenzonitrile [Tipparaju 2008a]; 0.0188 mM for 3-(2-chlorophenoxy)-6-methoxypyridin-2(1H)-one [Tipparaju 2008a]; 0.0214 mM for 5-chloro-2-(2,4-dichlorophenoxy)pyridine 1-oxide [Tipparaju 2008a]; 0.023 mM for 4-[[4-(benzyloxy)-2-oxopyridin-1(2H)-yl]methyl]-3-chlorobenzoic acid [Tipparaju 2008a]; 0.0237 mM for 3-(2,4-dichlorophenoxy)-6-methoxypyridin-2(1H)-one [Tipparaju 2008a]; 0.0238 mM for 4-[[4-(benzyloxy)-2-oxopyridin-1(2H)-yl]methyl]-3-chlorobenzoic acid [Tipparaju 2008a]; 0.028 mM for 1-(2-chlorobenzyl)-4-[3-(1H-imidazol-1-yl)propoxy]pyridin-2(1H)-one [Tipparaju 2008a]
IC50 in Bacillus anthracis: 0.1 mM for 5-(2-chlorophenoxy)-2-methoxypyridine 1-oxide (IC50 above 0.1 mM) [Tipparaju 2008a]; 0.1 mM for 4-hydroxy-1-(4-hydroxybenzyl)pyridin-2(1H)-one (IC50 above 0.1 mM) [Tipparaju 2008a]; 0.1 mM for 4-hydroxy-1-(4-methoxybenzyl)pyridin-2(1H)-one (IC50 above 0.1 mM) [Tipparaju 2008a]; 0.1 mM for 1-benzyl-4-[3-(9H-carbazol-9-yl)propoxy]pyridin-2(1H)-one (IC50 above 0.1 mM) [Tipparaju 2008a]; 0.1 mM for 1-benzyl-4-hydroxypyridin-2(1H)-one (IC50 above 0.1 mM) [Tipparaju 2008a]; 0.1 mM for [4-(benzyloxy)-2-oxopyridin-1(2H)-yl]acetonitrile (IC50 above 0.1 mM) [Tipparaju 2008a]; 0.1 mM for ethyl 5-[[4-(benzyloxy)-2-oxopyridin-1(2H)-yl]methyl]isoxazole-3-carboxylate (IC50 above 0.1 mM) [Tipparaju 2008a]; 0.1 mM for 5-(2-chlorophenoxy)-2-methoxypyridine 1-oxide (larger than 0.1, inhibition is less than 30% at 0.1 mM) [Tipparaju 2008a]; 0.1 mM for 4-hydroxy-1-(4-hydroxybenzyl)pyridin-2(1H)-one (larger than 0.1, inhibition is less than 30% at 0.1 mM) [Tipparaju 2008a]; 0.1 mM for 4-hydroxy-1-(4-methoxybenzyl)pyridin-2(1H)-one (larger than 0.1, inhibition is less than 30% at 0.1 mM) [Tipparaju 2008a]; 0.1 mM for 1-benzyl-4-[3-(9H-carbazol-9-yl)propoxy]pyridin-2(1H)-one (larger than 0.1, inhibition is less than 30% at 0.1 mM) [Tipparaju 2008a]; 0.1 mM for 1-benzyl-4-hydroxypyridin-2(1H)-one (larger than 0.1, inhibition is less than 30% at 0.1 mM) [Tipparaju 2008a]; 0.1 mM for [4-(benzyloxy)-2-oxopyridin-1(2H)-yl]acetonitrile (larger than 0.1, inhibition is less than 30% at 0.1 mM) [Tipparaju 2008a]; 0.1 mM for ethyl 5-[[4-(benzyloxy)-2-oxopyridin-1(2H)-yl]methyl]isoxazole-3-carboxylate (larger than 0.1, inhibition is less than 30% at 0.1 mM) [Tipparaju 2008a]; for 3-[5-chloro-2-(2,4-dichlorophenoxy)phenoxy]pyridine (0.5% inhibition at 1 microM) [Tipparaju 2008b]; for N-[4-(4-chloro-2-hydroxyphenoxy)phenyl]acetamide (1.6% inhibition at 1 microM) [Tipparaju 2008b]; for 5-chloro-2-phenoxyphenylmethanol (1.8% inhibition at 1 microM) [Tipparaju 2008b]; for 2-[4-(2-hydroxy-4-propylphenoxy)phenoxy]-5-propylphenol (10.0% inhibition at 1 microM) [Tipparaju 2008b]; for 2-(3-dimethylaminophenoxy)-5-propylphenol (12.6% inhibition at 1 microM) [Tipparaju 2008b]; for 2-[4-(2-hydroxy-4-chlorophenoxy)phenoxy]-5-chlorophenol (15.5% inhibition at 1 microM) [Tipparaju 2008b]; for 2-[4-(1-hydroxyethyl)phenoxy]-5-propylphenol (17.1% inhibition at 1 microM) [Tipparaju 2008b]; for 3-[3-(2-hydroxy-4-propylphenoxy)phenyl]propionic acid (17.6% inhibition at 1 microM) [Tipparaju 2008b]
IC50 in Bacillus anthracis: for 3-[3-(2-hydroxy-4-propylphenoxy)phenyl]propionic acid (17.9% inhibition at 1 microM) [Tipparaju 2008b]; for 5-chloro-2-(4-hydroxyphenoxy)phenol (2.6% inhibition at 1 microM) [Tipparaju 2008b]; for 2-[3-(2-hydroxy-4-propylphenoxy)phenoxy]-5-propylphenol (20.6% inhibition at 1 microM) [Tipparaju 2008b]; for 5-chloro-2-phenoxyaniline (4.4% inhibition at 1 microM) [Tipparaju 2008b]; for 5-hydroxymethyl-2-phenoxyphenol (5.0% inhibition at 1 microM) [Tipparaju 2008b]; for 5-chloro-2-(4-nitrophenoxy)phenol (7.2% inhibition at 1 microM) [Tipparaju 2008b]; for 5-(benzylaminomethyl)-2-phenoxyphenol (7.9% inhibition at 1 microM) [Tipparaju 2008b]; for 3-(2-hydroxy-4-propylphenoxy)benzoic acid (9.2% inhibition at 1 microM) [Tipparaju 2008b]; for 3-(3-hydroxy-4-phenoxyphenyl)propane-1,2-diol (9.8% inhibition at 1 microM) [Tipparaju 2008b]; for 2-[3-(2-hydroxy-4-chlorophenoxy)phenoxy]-5-chlorophenol (9.9% inhibition at 1 microM) [Tipparaju 2008b]; 0.0003 mM for 5-chloro-2-(2-chloro-4-nitrophenoxy)phenol [Tipparaju 2008b]; 0.0005 mM for 5-chloro-2-phenoxyphenol [Tipparaju 2008b]; 0.0005 mM for 2-(2-chloro-4-nitrophenoxy)-5-propylphenol [Tipparaju 2008b]; 0.0005 mM for 2-(biphenyl-3-yloxy)-5-propylphenol [Tipparaju 2008b]; 0.0006 mM for triclosan [Tipparaju 2008b]; 0.0006 mM for 2-(4-methylsulfanylphenoxy)-5-propylphenol [Tipparaju 2008b]; 0.0008 mM for 1-[4-(2-hydroxy-4-propylphenoxy)phenyl]ethanone [Tipparaju 2008b]; 0.0008 mM for 2-phenoxy-5-propylphenol (larger than 0.0008 mM) [Tipparaju 2008b]; 0.0008 mM for 3-chloro-4-(2-hydroxy-4-propylphenoxy)benzonitrile (larger than 0.008 mM) [Tipparaju 2008b]; 0.0011 mM for 2-(4-nitrophenoxy)-5-propylphenol [Tipparaju 2008b]; 0.0011 mM for 3-chloro-4-(2-hydroxy-4-propylphenoxy)benzamide [Tipparaju 2008b]; 0.00124 mM for 5-propyl-2-(3-trifluoromethylphenoxy)phenol [Tipparaju 2008b]; 0.002 mM for 3-(2-hydroxy-4-propylphenoxy)benzoic acid methylester [Tipparaju 2008b]; 0.0022 mM for 2-(4-methanesulfonylphenoxy)-5-propylphenol [Tipparaju 2008b]; 0.0036 mM for 2-(2,4-dinitrophenoxy)-5-propylphenol [Tipparaju 2008b]; 0.0036 mM for 2-(4-methanesulfinylphenoxy)-5-propylphenol [Tipparaju 2008b]; 0.006 mM for 2-[3-(2-hydroxy-ethyl)phenoxy]-5-propylphenol [Tipparaju 2008b]; 0.00625 mM for 2-(biphenyl-4-yloxy)-5-chlorophenol (larger than 0.00625 mM) [Tipparaju 2008b]; 0.00625 mM for 3-[3-(2-hydroxy-4-propylphenoxy)phenyl]acrylic acid methylester (larger than 0.00625 mM) [Tipparaju 2008b]; 0.0063 mM for 4-phenoxybenzene-1,3-diol [Tipparaju 2008b]
IC50 in Bacillus anthracis: 0.0071 mM for 2-(4-aminophenoxy)-5-chlorophenol [Tipparaju 2008b]; 0.0075 mM for 3-[3-(2-hydroxy-4-propylphenoxy)phenyl]propionic acid methylester [Tipparaju 2008b]; 0.0077 mM for 5-chloro-2-(2-nitrophenoxy)phenol [Tipparaju 2008b]; 0.008 mM for 2-(3-nitrophenoxy)-5-propylphenol (larger than 0.008 mM) [Tipparaju 2008b]; 0.0088 mM for 2-(4-aminophenoxy)-5-propylphenol [Tipparaju 2008b]; 0.012 mM for 4-(4-chloro-2-hydroxyphenoxy)-1-(4-methylphenylsulphonamido)benzene (larger than 0.012 mM) [Tipparaju 2008b]; 0.0203 mM for 2-(3-hydroxymethyl-phenoxy)-5-propylphenol [Tipparaju 2008b]; 0.05 mM for 5-nitro-2-phenoxyphenol (larger than 0.050 mM) [Tipparaju 2008b]
Temperature optimum in Bacillus anthracis: 30 °C (activity assay) [Tipparaju 2008b]
Application in Bacillus anthracis: medicine (targeting enoyl-ACP reductase is an attractive approach for the development of novel antibacterials) [Tipparaju 2008a]; medicine (targeting enoyl-ACP reductase is a viable approach to new antimicrobial agents) [Tipparaju 2008b]
Names used in Bacillus anthracis: BaENR [Tipparaju 2008a, Tipparaju 2008b]; enoyl-ACP reductase [Tipparaju 2008a, Tipparaju 2008b]; enoyl-acyl carrier protein reductase [Tipparaju 2008a]; ENR [Tipparaju 2008a, Tipparaju 2008b]

Protein in Yersinia pestis: fabV (Q8Z9U1) [Hu 2013, Hirschbeck 2012, Neckles 2016]
Natural substrates and products in Yersinia pestis: an acyl-[acyl-carrier protein] + NAD+ -> a trans-2,3-dehydroacyl-[acyl-carrier protein] + NADH + H+ [Hu 2013, Neckles 2016]
Substrates and products in Yersinia pestis: trans-2-decenoyl-CoA + NADH + H+ -> ? [Neckles 2016]; trans-2-dodecenoyl-CoA + NADH + H+ -> ? [Neckles 2016]; trans-2-octenoyl-CoA + NADH + H+ -> ? [Neckles 2016]; trans-2-octenoyl-[acyl-carrier protein] + NADH + H+ -> ? [Neckles 2016]
Cofactors in Yersinia pestis: NAD+ [Hu 2013, Neckles 2016]; NADH [Hu 2013, Hirschbeck 2012, Neckles 2016]
Inhibitors (-) in Yersinia pestis: 1-(2-chlorobenzyl)-4-hexylpyridin-2(1H)-one (competitive) [Hirschbeck 2012]; 1-(3-amino-2-methylbenzyl)-4-hexylpyridin-2(1H)-one (competitive) [Hirschbeck 2012]; triclosan [Hirschbeck 2012]; 1-benzyl-4-decylpyridin-2(1H)-one [Neckles 2016]; 1-[(2-chlorophenyl)methyl]-4-decylpyridin-2(1H)-one [Neckles 2016]; 1-[(3-amino-2-methylphenyl)methyl]-4-decylpyridin-2(1H)-one [Neckles 2016]; 2-(2-aminophenoxy)-5-decylphenol [Neckles 2016]; 2-(2-chlorophenoxy)-5-decylphenol [Neckles 2016]; 2-(4-aminophenoxy)-5-decylphenol [Neckles 2016]; 2-decyl-1-methyl-5-(2-methylphenoxy)pyridin-4(1H)-one [Neckles 2016]; 2-decyl-1-methyl-5-(4-nitrophenoxy)pyridin-4(1H)-one (competitive inhibition) [Neckles 2016]; 2-phenoxy-5-tetradecylphenol [Neckles 2016]; 4-decyl-1-[(2-methylphenyl)methyl]pyridin-2(1H)-one [Neckles 2016]; 4-decyl-1-[(4-nitrophenyl)methyl]pyridin-2(1H)-one (noncompetitive inhibition) [Neckles 2016]; 5-(4-amino-2-methylphenoxy)-2-decyl-1-methylpyridin-4(1H)-one [Neckles 2016]; 5-(4-aminophenoxy)-2-decyl-1-methylpyridin-4(1H)-one [Neckles 2016]; 5-butyl-2-phenoxyphenol [Neckles 2016]; 5-decyl-2-(2-fluorophenoxy)phenol [Neckles 2016]; 5-decyl-2-(2-methylphenoxy)phenol [Neckles 2016]; 5-decyl-2-(2-nitrophenoxy)phenol [Neckles 2016]; 5-decyl-2-(4-nitrophenoxy)phenol (uncompetitive inhibition) [Neckles 2016]; 5-decyl-2-phenoxyphenol [Neckles 2016]; 5-ethyl-2-phenoxyphenol [Neckles 2016]; 5-octyl-2-phenoxyphenol [Neckles 2016]; NADH [Neckles 2016]; triclosan (poor inhibitor) [Neckles 2016]
Ki in Yersinia pestis: 0.0001 mM for 5-decyl-2-(4-nitrophenoxy)phenol (wild type enzyme, at pH 8.0 and 30°C) [Neckles 2016]; 0.0002 mM for 2-decyl-1-methyl-5-(4-nitrophenoxy)pyridin-4(1H)-one (IC50 above 0.05 mM, wild type enzyme, at pH 8.0 and 30°C) [Neckles 2016]; 0.008 mM for 4-decyl-1-[(4-nitrophenyl)methyl]pyridin-2(1H)-one (wild type enzyme, at pH 8.0 and 30°C) [Neckles 2016]; 0.022 mM for NADH (wild type enzyme, at pH 8.0 and 30°C) [Neckles 2016]
IC50 in Yersinia pestis: 0.0015 mM for 1-(3-amino-2-methylbenzyl)-4-hexylpyridin-2(1H)-one (pH 6.8, 25°C) [Hirschbeck 2012]; 0.0021 mM for 1-(2-chlorobenzyl)-4-hexylpyridin-2(1H)-one (pH 6.8, 25°C) [Hirschbeck 2012]; 0.071 mM for triclosan (pH 6.8, 25°C) [Hirschbeck 2012]; 0.0001 mM for 5-decyl-2-(2-fluorophenoxy)phenol (wild type enzyme, at pH 8.0 and 30°C) [Neckles 2016]; 0.0002 mM for 5-butyl-2-phenoxyphenol (wild type enzyme, at pH 8.0 and 30°C) [Neckles 2016]; 0.0002 mM for 5-decyl-2-(4-nitrophenoxy)phenol (wild type enzyme, at pH 8.0 and 30°C) [Neckles 2016]; 0.0002 mM for 5-(4-aminophenoxy)-2-decyl-1-methylpyridin-4(1H)-one (wild type enzyme, at pH 8.0 and 30°C) [Neckles 2016]; 0.0003 mM for 2-decyl-1-methyl-5-(2-methylphenoxy)pyridin-4(1H)-one (wild type enzyme, at pH 8.0 and 30°C) [Neckles 2016]; 0.001 mM for 5-octyl-2-phenoxyphenol (wild type enzyme, at pH 8.0 and 30°C) [Neckles 2016]; 0.001 mM for 5-decyl-2-(2-nitrophenoxy)phenol (wild type enzyme, at pH 8.0 and 30°C) [Neckles 2016]; 0.002 mM for 2-phenoxy-5-tetradecylphenol (wild type enzyme, at pH 8.0 and 30°C) [Neckles 2016]; 0.002 mM for 2-(2-aminophenoxy)-5-decylphenol (wild type enzyme, at pH 8.0 and 30°C) [Neckles 2016]; 0.003 mM for 5-decyl-2-phenoxyphenol (wild type enzyme, at pH 8.0 and 30°C) [Neckles 2016]; 0.003 mM for 2-(4-aminophenoxy)-5-decylphenol (wild type enzyme, at pH 8.0 and 30°C) [Neckles 2016]; 0.003 mM for 5-decyl-2-(2-methylphenoxy)phenol (wild type enzyme, at pH 8.0 and 30°C) [Neckles 2016]; 0.004 mM for 2-(2-chlorophenoxy)-5-decylphenol (wild type enzyme, at pH 8.0 and 30°C) [Neckles 2016]; 0.02 mM for 5-ethyl-2-phenoxyphenol (wild type enzyme, at pH 8.0 and 30°C) [Neckles 2016]; 0.021 mM for 4-decyl-1-[(4-nitrophenyl)methyl]pyridin-2(1H)-one (wild type enzyme, at pH 8.0 and 30°C) [Neckles 2016]; 0.03 mM for 5-(4-amino-2-methylphenoxy)-2-decyl-1-methylpyridin-4(1H)-one (wild type enzyme, at pH 8.0 and 30°C) [Neckles 2016]; 0.042 mM for 1-benzyl-4-decylpyridin-2(1H)-one (wild type enzyme, at pH 8.0 and 30°C) [Neckles 2016]; 0.05 mM for 2-decyl-1-methyl-5-(4-nitrophenoxy)pyridin-4(1H)-one (IC50 above 0.05 mM, wild type enzyme, at pH 8.0 and 30°C) [Neckles 2016]; 0.055 mM for 1-[(2-chlorophenyl)methyl]-4-decylpyridin-2(1H)-one (wild type enzyme, at pH 8.0 and 30°C) [Neckles 2016]; 0.056 mM for 4-decyl-1-[(2-methylphenyl)methyl]pyridin-2(1H)-one (wild type enzyme, at pH 8.0 and 30°C) [Neckles 2016]; 0.1 mM for 1-[(3-amino-2-methylphenyl)methyl]-4-decylpyridin-2(1H)-one (IC50 above 0.1 mM, wild type enzyme, at pH 8.0 and 30°C) [Neckles 2016]
KM in Yersinia pestis: 0.006 mM for trans-2-octenoyl-[acyl-carrier protein] (wild type enzyme, at pH 8.0 and 30°C) [Neckles 2016]; 0.007 mM for trans-2-octenoyl-CoA (wild type enzyme, at pH 8.0 and 30°C) [Neckles 2016]; 0.01 mM for NADH (wild type enzyme, at pH 8.0 and 30°C) [Neckles 2016]; 0.012 mM for trans-2-dodecenoyl-CoA (mutant enzyme T267W, at pH 8.0 and 30°C) [Neckles 2016]; 0.014 mM for trans-2-dodecenoyl-CoA (wild type enzyme, at pH 8.0 and 30°C) [Neckles 2016]; 0.015 mM for trans-2-dodecenoyl-CoA (mutant enzyme T267Y, at pH 8.0 and 30°C) [Neckles 2016]; 0.017 mM for trans-2-dodecenoyl-CoA (mutant enzyme T267V, at pH 8.0 and 30°C) [Neckles 2016]; 0.018 mM for trans-2-dodecenoyl-CoA (mutant enzyme T267S, at pH 8.0 and 30°C) [Neckles 2016]; 0.023 mM for trans-2-decenoyl-CoA (wild type enzyme, at pH 8.0 and 30°C) [Neckles 2016]; 0.038 mM for trans-2-dodecenoyl-CoA (mutant enzyme T267G, at pH 8.0 and 30°C) [Neckles 2016]; 0.053 mM for trans-2-dodecenoyl-CoA (mutant enzyme T267A, at pH 8.0 and 30°C) [Neckles 2016]
kcat in Yersinia pestis: 0.08 s-1 for trans-2-dodecenoyl-CoA (mutant enzyme T267Y, at pH 8.0 and 30°C) [Neckles 2016]; 0.25 s-1 for trans-2-dodecenoyl-CoA (mutant enzyme T267V, at pH 8.0 and 30°C) [Neckles 2016]; 0.27 s-1 for trans-2-octenoyl-CoA (wild type enzyme, at pH 8.0 and 30°C) [Neckles 2016]; 2.2 s-1 for trans-2-dodecenoyl-CoA (mutant enzyme T267A, at pH 8.0 and 30°C) [Neckles 2016]; 5.53 s-1 for trans-2-decenoyl-CoA (wild type enzyme, at pH 8.0 and 30°C) [Neckles 2016]; 6 s-1 for trans-2-dodecenoyl-CoA (mutant enzyme T267G, at pH 8.0 and 30°C) [Neckles 2016]; 14.92 s-1 for trans-2-octenoyl-[acyl-carrier protein] (wild type enzyme, at pH 8.0 and 30°C) [Neckles 2016]; 64.4 s-1 for trans-2-dodecenoyl-CoA (mutant enzyme T267W, at pH 8.0 and 30°C) [Neckles 2016]; 83.9 s-1 for trans-2-dodecenoyl-CoA (mutant enzyme T267S, at pH 8.0 and 30°C) [Neckles 2016]; 91.13 s-1 for trans-2-dodecenoyl-CoA (wild type enzyme, at pH 8.0 and 30°C) [Neckles 2016]
kcat/KM in Yersinia pestis: 5 mM-1 s-1 for trans-2-dodecenoyl-CoA (mutant enzyme T267Y, at pH 8.0 and 30°C) [Neckles 2016]; 17 mM-1 s-1 for trans-2-dodecenoyl-CoA (mutant enzyme T267A, at pH 8.0 and 30°C) [Neckles 2016]; 17 mM-1 s-1 for trans-2-dodecenoyl-CoA (mutant enzyme T267V, at pH 8.0 and 30°C) [Neckles 2016]; 33 mM-1 s-1 for trans-2-octenoyl-CoA (wild type enzyme, at pH 8.0 and 30°C) [Neckles 2016]; 167 mM-1 s-1 for trans-2-dodecenoyl-CoA (mutant enzyme T267G, at pH 8.0 and 30°C) [Neckles 2016]; 233 mM-1 s-1 for trans-2-decenoyl-CoA (wild type enzyme, at pH 8.0 and 30°C) [Neckles 2016]; 2500 mM-1 s-1 for trans-2-octenoyl-[acyl-carrier protein] (wild type enzyme, at pH 8.0 and 30°C) [Neckles 2016]; 4667 mM-1 s-1 for trans-2-dodecenoyl-CoA (mutant enzyme T267S, at pH 8.0 and 30°C) [Neckles 2016]; 5817 mM-1 s-1 for trans-2-dodecenoyl-CoA (mutant enzyme T267W, at pH 8.0 and 30°C) [Neckles 2016]; 6500 mM-1 s-1 for trans-2-dodecenoyl-CoA (wild type enzyme, at pH 8.0 and 30°C) [Neckles 2016]
Variants in Yersinia pestis: T267A (the mutation results in a reduction in the kcat/KM value compared to the wild type enzyme) [Neckles 2016]; T267C (inactive) [Neckles 2016]; T267G (the mutation results in a 40fold reduction in the kcat/KM value compared to the wild type enzyme) [Neckles 2016]; T267V (the mutation results in a reduction in the kcat/KM value compared to the wild type enzyme) [Neckles 2016]; T267Y (the mutation results in a reduction in the kcat/KM value compared to the wild type enzyme) [Neckles 2016]; T276S (the mutation shows wild type catalytic efficiency but significantly reduces the affinity of diphenyl ether inhibitors for the enzyme (from 20fold to up to 100fold)) [Neckles 2016]
Crystal structure in Yersinia pestis: in complex with NADH, and in complex with inhibitors 1-(2-chlorobenzyl)-4-hexylpyridin-2(1H)-one and 1-(3-amino-2-methylbenzyl)-4-hexylpyridin-2(1H)-one, to 0.92-1.54 A resolution. Without a substrate bound, it adopts a closed conformation that has to open to allow access of the enoyl substrate or an inhibitor [Hirschbeck 2012]; hanging drop vapor diffusion method, using 150 mM (NH4)2SO4, 100 mM MES (pH 5.6-5.9), and 26.5-37.5% (w/v) PEG4000 [Neckles 2016]
Cloning in Yersinia pestis: expressed in Escherichia coli BL21(DE3) cells [Neckles 2016]
Purification in Yersinia pestis: His-bind Ni2+-NTA resin column chromatography [Neckles 2016]
Names used in Yersinia pestis: FabV [Hu 2013, Hirschbeck 2012, Neckles 2016]; YP_4011 (locus name) [Hirschbeck 2012]; enoyl-ACP reductase [Neckles 2016]; enoyl-acyl carrier protein reductase [Neckles 2016]

References:
[Kitagawa 2007] Kitagawa, H.; Kumura, K.; Takahata, S.; Iida, M.; Atsumi, K. 4-Pyridone derivatives as new inhibitors of bacterial enoyl-ACP reductase FabI (2007), Bioorg. Med. Chem., 15, 1106-1116.
[Moir 2005] Moir, D.T. Identification of inhibitors of bacterial enoyl-acyl carrier protein reductase (2005), Curr. Drug Targets Infect. Disord., 5, 297-305.
[Tipparaju 2008a] Tipparaju, S.K.; Joyasawal, S.; Forrester, S.; Mulhearn, D.C.; Pegan, S.; Johnson, M.E.; Mesecar, A.D.; Kozikowski, A.P. Design and synthesis of 2-pyridones as novel inhibitors of the Bacillus anthracis enoyl-ACP reductase (2008), Bioorg. Med. Chem. Lett., 18, 3565-3569.
[Takahata 2007] Takahata, S.; Iida, M.; Yoshida, T.; Kumura, K.; Kitagawa, H.; Hoshiko, S. Discovery of 4-pyridone derivatives as specific inhibitors of enoyl-acyl carrier protein reductase (FabI) with antibacterial activity against Staphylococcus aureus (2007), J. Antibiot., 60, 123-128.
[Park 2007] Park, H.S.; Yoon, Y.M.; Jung, S.J.; Kim, C.M.; Kim, J.M.; Kwak, J.H. Antistaphylococcal activities of CG400549, a new bacterial enoyl-acyl carrier protein reductase (FabI) inhibitor (2007), J. Antimicrob. Chemother., 60, 568-574.
[Sampson 2009] Sampson, P.B.; Picard, C.; Handerson, S.; McGrath, T.E.; Domagala, M.; Leeson, A.; Romanov, V.; Awrey, D.E.; Thambipillai, D.; Bardouniotis, E.; Kaplan, N.; Berman, J.M.; Pauls, H.W. Spiro-naphthyridinone piperidines as inhibitors of S. aureus and E. coli enoyl-ACP reductase (FabI) (2009), Bioorg. Med. Chem. Lett., 19, 5355-5358.
[Ramnauth 2009] Ramnauth, J.; Surman, M.D.; Sampson, P.B.; Forrest, B.; Wilson, J.; Freeman, E.; Manning, D.D.; Martin, F.; Toro, A.; Domagala, M.; Awrey, D.E.; Bardouniotis, E.; Kaplan, N.; Berman, J.; Pauls, H.W. 2,3,4,5-Tetrahydro-1H-pyrido[2,3-b and e][1,4]diazepines as inhibitors of the bacterial enoyl ACP reductase, FabI (2009), Bioorg. Med. Chem. Lett., 19, 5359-5362.
[Tipparaju 2008b] Tipparaju, S.K.; Mulhearn, D.C.; Klein, G.M.; Chen, Y.; Tapadar, S.; Bishop, M.H.; Yang, S.; Chen, J.; Ghassemi, M.; Santarsiero, B.D.; Cook, J.L.; Johlfs, M.; Mesecar, A.D.; Johnson, M.E.; Kozikowski, A.P. Design and synthesis of aryl ether inhibitors of the Bacillus anthracis enoyl-ACP reductase (2008), ChemMedChem, 3, 1250-1268.
[Hu 2013] Hu, K.; Zhao, M.; Zhang, T.; Zha, M.; Zhong, C.; Jiang, Y.; Ding, J. Structures of trans-2-enoyl-CoA reductases from Clostridium acetobutylicum and Treponema denticola: insights into the substrate specificity and the catalytic mechanism (2013), Biochem. J., 449, 79-89.
[Hirschbeck 2012] Hirschbeck, M.W.; Kuper, J.; Lu, H.; Liu, N.; Neckles, C.; Shah, S.; Wagner, S.; Sotriffer, C.A.; Tonge, P.J.; Kisker, C. Structure of the Yersinia pestis FabV enoyl-ACP reductase and its interaction with two 2-pyridone inhibitors (2012), Structure, 20, 89-100.
[Neckles 2016] Neckles, C.; Pschibul, A.; Lai, C.T.; Hirschbeck, M.; Kuper, J.; Davoodi, S.; Zou, J.; Liu, N.; Pan, P.; Shah, S.; Daryaee, F.; Bommineni, G.R.; Lai, C.; Simmerling, C.; Kisker, C.; Tonge, P.J. Selectivity of pyridone- and diphenyl ether-based inhibitors for the Yersinia pestis FabV enoyl-ACP reductase (2016), Biochemistry, 55, 2992-3006.
[Kim 2015] Kim, Y.G.; Seo, J.H.; Kwak, J.H.; Shin, K.J. Discovery of a potent enoyl-acyl carrier protein reductase (FabI) inhibitor suitable for antistaphylococcal agent (2015), Bioorg. Med. Chem. Lett., 25, 4481-4486.